5-N-Methyloxaluric acid
KEGG compound C11117

## Properties
* Formula: C4H6N2O4
* Exact mass: 146.0328
* Mol weight: 146.1014

## Cross-references
* PubChem: 13299
* ChEBI: 2103
* NIKKAJI: J2.773.375A
